Pathway figure: Type I and III interferon production following pathogen sensing
Paper: Differential Regulation of Type I and Type III Interferon Signaling. Megan L. Stanifer, et al. Int J Mol Sci. 2019 Mar;20(6):1445. PMC6471306, Figure 1
Possible Homo sapiens genes, matched automatically to the figure's text: IFNLR1, IFNAR1, IFNAR2, STAT2, IRF3, IRF7, IRF9, STAT1

Caption: Type I and III interferon production following pathogen sensing. Schematic representing the canonical pathway of pathogen recognition receptor (PRR) sensing of intracellular pathogens. Pathogen associated molecular patterns (PAMPs) are recognized by PRRs leading to activation and phosphorylation of IRF3/7 which then translocate into the nucleus and drive the expression of both type I and III interferons. Both interferons are translated and secreted from the infected cell in an autocrine or paracrine manner. Upon binding of type I IFN to the IFNAR1/IFNAR2 and of type III IFN to the IFNLR1/IL-10R2 receptor, signal transductions are initiated leading to the formation of the ISGF3 complex (IRF9/p-STAT1/p-STAT2) which then acts as a transcription factor driving the expression of interferon stimulated genes.
